Caption: PLK-dependent latent TGF-β activation and TGF-β/Smad signaling pathways. TGF-β is synthesized as a precursor protein, consisting of an N-terminal region called LAP and a C-terminal region that becomes the active TGF-β molecule, and each region dimerizes through disulfide bridges. This latent TGF-β complex is secreted from liver cells and tethered to the ECM via the LTBP. Several factors, including integrins, TSP-1, and proteases, such as PLK and matrix metalloproteinases (MMPs), act as activators of latent TGF-β in a specific manner. PLK cleaves LAP between R58 and L59, followed by the release of active TGF-β and the generation of two LAP-DPs, each of which is recognized by R58 or L59 antibodies (Abs), respectively. Active TGF-β activates the TGF-β/Smad signaling pathway, leading to the induction of liver fibrogenesis. N and C represent the N- and C-terminus of the precursor protein, respectively.
Paper: Histological and biochemical evaluation of transforming growth factor-β activation and its clinical significance in patients with chronic liver disease. Hiroshi Yokoyama, et al. Heliyon. 2019 Feb;5(2):e01231. PMC6378908, Fig. 1
Pathway figure: PLK-dependent latent TGFB activation and TGFB/Smad signaling pathways
